Relations of Homo sapiens PEA15 in Comparative Toxicogenomics Database, through Pathway Commons
This database curates links between chemicals and genes. Its gene-to-gene pairs are inferred by rule, often only because both genes are linked to the same chemical, so the cited papers may not show a direct effect.

PEA15 has its expression controlled by FGF2 [PMID 37664457]; INS [PMID 28628672]; NOG [PMID 27188386]; TGFB1 [PMID 30165855]; TP53 [PMID 19946333].
PEA15 is affected by 17beta-estradiol [PMID 30165855]; 17beta-hydroxy-5alpha-androstan-3-one [PMID 17023530, 29581250]; 3-isobutyl-1-methyl-7H-xanthine [PMID 28628672]; AM-251 [PMID 16500647]; Arsenic [PMID 25304211]; Bisphenol B [PMID 34186270]; Delta(9)-tetrahydrocannabinol [PMID 29691375]; FR900359 [PMID 37730182]; Licochalcone B [PMID 33647349]; N(alpha)-methyl-L-tryptophan [PMID 31054353]; N-methyl-N'-nitro-N-nitrosoguanidine [PMID 12634122]; Selenium [PMID 19244175]; T-2 toxin [PMID 34581912]; Vincristine [PMID 23649840]; Vitamin E [PMID 19244175]; Zinc deficiency [PMID 18593933]; aflatoxin B1 [PMID 19770486, 22100608, 27153756]; all-trans-retinoic acid [PMID 20488242, 23724009, 33167477]; atrazine [PMID 22378314]; benzo[a]pyrene [PMID 20106945, 21632981, 26238291, 32234424]; benzo[a]pyrene diol epoxide I [PMID 19150397]; bisphenol A [PMID 30903817, 37567409]; bisphenol F [PMID 28628672, 34186270]; butanal [PMID 26079696]; caffeine [PMID 35688186].
PEA15 is affected by carbamazepine [PMID 25979313]; chloropicrin [PMID 26352163]; cisplatin [PMID 27392435, 27594783]; copper(II) sulfate [PMID 19549813]; cyclosporin A [PMID 20106945, 25562108, 27989131]; dexamethasone [PMID 28628672]; dorsomorphin [PMID 27188386]; doxorubicin [PMID 29385562]; ethyl methanesulfonate [PMID 23649840]; formaldehyde [PMID 23649840]; indometacin [PMID 28628672]; ivermectin [PMID 32959892]; lead(0) [PMID 28903495]; methyl methanesulfonate [PMID 23649840]; ozone [PMID 35430440]; paracetamol [PMID 21420995, 22230336, 29067470, 33387578]; phenylmercury acetate [PMID 26272509, 27188386]; quercetin [PMID 21632981]; rigosertib [PMID 22351695]; silicon dioxide [PMID 25895662]; sunitinib [PMID 31533062]; theophylline [PMID 16083514]; tunicamycin [PMID 22378314]; urethane [PMID 28818685]; valproic acid [PMID 17292431, 23179753, 25979313, 27188386, 28001369, 29154799].
PEA15 is affected by zoledronic acid [PMID 24714768].